Left side:
- minocycline [minocycline zwitterion] (inside): CHEBI:77906; formula C23H27N3O7, charge 0; SMILES CN(C)c1ccc(O)c2c1C[C@H]1C[C@H]3[C@H]([NH+](C)C)C([O-])=C(C(N)=O)C(=O)[C@@]3(O)C(O)=C1C2=O
Right side:
- minocycline [minocycline zwitterion] (outside): CHEBI:77906; formula C23H27N3O7, charge 0; SMILES CN(C)c1ccc(O)c2c1C[C@H]1C[C@H]3[C@H]([NH+](C)C)C([O-])=C(C(N)=O)C(=O)[C@@]3(O)C(O)=C1C2=O
Reaction SMILES (left to right): [H][C@@]12CC3=C(C(=O)/C1=C(\O)[C@]1(O)C(=O)C(C(N)=O)=C([O-])[C@@H]([NH+](C)C)[C@]1([H])C2)C(O)=CC=C3N(C)C>>[H][C@@]12CC3=C(C(=O)/C1=C(\O)[C@]1(O)C(=O)C(C(N)=O)=C([O-])[C@@H]([NH+](C)C)[C@]1([H])C2)C(O)=CC=C3N(C)C
Status: approved, transport across a membrane, chemically balanced.

These participants make up RHEA:35167: minocycline(in) = minocycline(out)
